A glycan

[Properties]
  Mass: 1242.2 (Asn)
  Composition: (GlcNAc)3 (LFuc)1 (Man)3 (Asn)1

[Reactions]
  GDP-L-fucose + G00014 <=> GDP + G10770 (R09319, EC 2.4.1.68)
  UDP-D-galactose + G10770 <=> UDP + G13057 (R09320, EC 2.4.1.-)
  GDP-L-fucose + G10770 <=> GDP + G05477 (R11318, EC 2.4.1.214)

[Pathways]
  Various types of N-glycan biosynthesis (map00513)
  Metabolic pathways (map01100)

Name of this glycan: (GlcNAc)3 (LFuc)1 (Man)3 (Asn)1
KEGG glycan G10770

[Cross-references]
  CCSD
  :
  5087
  7080
  7756
  7757
  7758
  11715
  45809
  GlyTouCan:
  G07483YN
  JCGGDB:
  JCGG-STR017411
